# Thiazolidinedione type PPAR agonist
KEGG drug group DG01683

Class
- Antidiabetic agent
- DG01685  Insulin sensitizer
- DG01795  PPAR gamma agonist
- DG02044  Hypoglycemic agent

Members
- D00395  Troglitazone (JAN/USAN/INN)
- Rosiglitazone
- D08491  Rosiglitazone (INN)
- D00596  Rosiglitazone maleate (JAN/USP)
- Pioglitazone
- D08378  Pioglitazone (INN)
- D00945  Pioglitazone hydrochloride (JP19/USP)  <JP/US>
- D11923  Lobeglitazone (INN)
- Leriglitazone
- D11603  Leriglitazone (USAN/INN)
- D11604  Leriglitazone hydrochloride (USAN)
- D03493  Ciglitazone (USAN/INN)
- D03653  Darglitazone sodium (USAN)
- D03941  Edaglitazone sodium (USAN)
- D03996  Englitazone sodium (USAN)
- D05150  Netoglitazone (USAN/INN)
- D05739  Rivoglitazone (USAN/INN)

Comment
- Insulin sensitizer
- ATC code: A10BG
